Organism: Penicillium citrinum

Member: Endo-1,4-beta-xylanase A, gene xynA, UniProt Q2PGY1, EC 3.2.1.8
  Endohydrolysis of (1->4)-beta-D-xylosidic linkages in xylans. PMID:16473771
  Location: Secreted
  Function: Endo-1,4-beta-xylanase involved in the hydrolysis of xylan, a major structural heterogeneous polysaccharide found in plant biomass representing the second most abundant polysaccharide in the biosphere, after cellulose.

Pathway: xylan degradation (glycan degradation) in Penicillium citrinum.
